Curated chemical-gene interactions, Comparative Toxicogenomics Database
Organism: Oryctolagus cuniculus

The compound results in decreased activity of protein:
- DHRS11 (PMID 30926317)

Compound: Carbenoxolone (MeSH D002229)
